Genes regulated by ROS1/DEL in the anthocyanin pathway
Transcription Factor-Mediated Control of Anthocyanin Biosynthesis in Vegetative Tissues. Nikolay S. Outchkourov, et al. Plant Physiol. 2018 Feb;176(2):1862-1878. PMC5813534, F4

Genes regulated by ROS1/DEL in the anthocyanin pathway. Schematic overview of the anthocyanin biosynthetic pathway and the genes changing upon induction with DEX. More intense red color indicates stronger up-regulation.
